NPBWR1: pathway-derived functional interactions
Reactome functional interaction network. Organism: Homo sapiens.

NPBWR1 is functionally linked, without direction, to [same complex, shared input] GNAI1, GNAI2, GNAI3, GNAT3, GNB1, GNG2, NPB, NPW.
NPBWR1 is inhibited by (-) [inhibition] GPSM1, GPSM3.